Organism: Escherichia coli K-12
EC: 2.3.1.-; 2.3.1.54

Reactions catalysed:
2-Ketobutyric acid + Coenzyme A => Formic acid + Propionyl-CoA

Function:
Involved in formate C-acetyltransferase activity. Specific function unknown.

Enzyme or complex: 2-ketobutyrate formate-lyase / pyruvate formate-lyase 4 (Keto-acid formate acetyltransferase, tdcE, UniProt P42632)